Pathway figure: Chemistry, Applications, and Synthesis Methods of Indole Derivatives: A Comprehensive Review
Paper: Chemistry, Applications, and Synthesis Methods of Indole Derivatives: A Comprehensive Review. Raphael Silva Moratório de Moraes, et al. Chem Rec. 2025 Oct 08;25(12). PMC12706576, S29

Caption: a) Madelung tandem indole synthesis and b) mechanism pathway
